Elinogrel potassium (USAN)
KEGG drug D09608

## Properties
Formula: C20H14ClFN5O5S2. K
Exact mass: 560.9746
Mol weight: 562.04

## Efficacy
Platelet aggregation inhibitor, Purinergic receptor P2Y12 antagonist

## Targets
P2RY12

## Pathways of the targets
Platelet activation (hsa04611)

## Class
Blood modifier agent
DG01809  P2Y12 receptor antagonist

## Classification
Drug groups > Blood modifier agent > DG01809  P2Y12 receptor antagonist > DG01295  Elinogrel
Target-based classification of drugs > G Protein-coupled receptors > Rhodopsin family > Purine / pyrimidine > P2RY12

## Comment
Chemical structure group: DG01295

## Cross-references
CAS: 936501-01-8
PubChem: 124490348
LigandBox: D09608
